# Poxviridae protein O3
KEGG ortholog K25946
Symbol: O3L

## Pathways
- Virion - Orthopoxvirus (map03268)

## Functional classification
- KEGG Orthology (KO) > Brite Hierarchies > Viral protein families > Viral proteins
- Viral proteins > dsDNA viruses > Poxviridae

## References
- Satheshkumar PS and Moss B. Characterization of a newly identified 35-amino-acid component of the vaccinia virus entry/fusion complex conserved in all chordopoxviruses. J Virol 83:12822-32 (2009) doi:10.1128/JVI.01744-09
